1-hexadecanoyl-2-(4Z,7Z,10Z,13Z,16Z,19Z-docosahexaenoyl)-sn-glycero-3-phospho-N,N-dimethylethanolamine (cpd39786) in ModelSEED biochemistry

formula C45H78NO8P, charge 0; SMILES CC/C=C\C/C=C\C/C=C\C/C=C\C/C=C\C/C=C\CCC(=O)O[C@H](COC(=O)CCCCCCCCCCCCCCC)COP(=O)([O-])OCC[NH+](C)C; InChIKey MAEOLZGXEMAHLZ-REGBRMSYSA-N

Synonyms: PDME (16:0/22:6-(4Z,7Z,10Z,13Z,16Z,19Z)) zwitterion

ChEBI 189862

Formed in:
- S-Adenosyl-L-methionine + 1-hexadecanoyl-2-(4Z,7Z,10Z,13Z,16Z,19Z-docosahexaenoyl)-sn-glycero-3-phospho-N-methylethanolamine <=> S-Adenosyl-homocysteine + H+ + 1-hexadecanoyl-2-(4Z,7Z,10Z,13Z,16Z,19Z-docosahexaenoyl)-sn-glycero-3-phospho-N,N-dimethylethanolamine (rxn56990)
Consumed in:
- S-Adenosyl-L-methionine + 1-hexadecanoyl-2-(4Z,7Z,10Z,13Z,16Z,19Z-docosahexaenoyl)-sn-glycero-3-phospho-N,N-dimethylethanolamine <=> S-Adenosyl-homocysteine + H+ + 1-hexadecanoyl-2-(4Z,7Z,10Z,13Z,16Z,19Z-docosahexaenoyl)-sn-glycero-3-phosphocholine (rxn56991)